EC 2.4.1.125: sucrose--1,6-alpha-glucan 3(6)-alpha-glucosyltransferase

Reaction catalysed:
- [(1->6)-alpha-D-glucosyl](n) + sucrose = [(1->6)-alpha-D-glucosyl](n+1) + D-fructose
- [(1->6)-alpha-D-glucosyl](n) + sucrose = (1->3)-alpha-D-glucosyl-[(1->6)-alpha-D-glucosyl](n) + D-fructose
Other names: water-soluble-glucan synthase
Comments:
- The glucansucrases transfer a D-glucosyl residue from sucrose to a glucan chain.
- They are classified based on the linkage by which they attach the transferred residue.
- In some cases, in which the enzyme forms more than one linkage type, classification relies on the relative proportion of the linkages that are generated.
- This enzyme extends (1->6)-alpha-D-glucans by both alpha(1->3) and alpha(1->6) linkages, with one of the linkage types being dominant. cf. EC 2.4.1.140.
Class: Transferases (EC 2.-.-.-) > Glycosyltransferases (EC 2.4.-.-) > Hexosyltransferases (EC 2.4.1.-)
Rhea reactions: [(1->6)-alpha-D-glucosyl](n) + sucrose = [(1->6)-alpha-D-glucosyl](n+1) + D-fructose (RHEA:18825); [(1->6)-alpha-D-glucosyl](n) + sucrose = (1->3)-alpha-D-glucosyl-[(1->6)-alpha-D-glucosyl](n) + D-fructose (RHEA:57036)
